# Epidermolysis bullosa
KEGG disease H01737
Category: Congenital malformation

Inherited epidermolysis bullosa (EB) is a diverse group of disorders that encompass dozens of clinically and genotypically distinct diseases. It is characterized by mechanically fragile skin that readily blister. Most of the more severe subtypes are associated with clinically significant extracutaneous complications. Some subtypes may lead to death, even in early infancy. There are four major types of EB: EB simplex, junctional EB, dystrophic EB, and Kindler syndrome.

[Genes]
- (EBLA) DSP (desmoplakin)

[Pathways]
- Cytoskeleton in muscle cells (hsa04820)
- Cadherin signaling (hsa04519)

[Networks]
- Cytoskeleton in muscle cells (nt06539)
- Cadherin signaling (nt06549)

[Subgroups]
- Epidermolysis bullosa simplex
- Epidermolysis bullosa, junctional
- Epidermolysis bullosa, dysprophica
- Kindler syndrome
- Epidermolysis bullosa, lethal acantholytic (EBLA)

[Classification]
- Human diseases in ICD-11 classification > 14 Diseases of the skin > Genetic or developmental disorders affecting the skin > Genetically-determined epidermolysis bullosa > EC3Z  Epidermolysis bullosa
- Pathway-based classification of diseases > Cellular processes > nt06549  Cadherin signaling
- Pathway-based classification of diseases > Cellular processes > nt06539  Cytoskeleton in muscle cells

[Cross-references]
- ICD-11: EC3Z
- MeSH: D004820
- OMIM: 609638

[References]
- Fine JD. Inherited epidermolysis bullosa: past, present, and future. Ann N Y Acad Sci 1194:213-22 (2010) doi:10.1111/j.1749-6632.2010.05463.x
- Tampoia M et al. Prevalence of specific anti-skin autoantibodies in a cohort of patients with inherited epidermolysis bullosa. Orphanet J Rare Dis 8:132 (2013) doi:10.1186/1750-1172-8-132
- Bolling MC et al. Lethal acantholytic epidermolysis bullosa due to a novel homozygous deletion in DSP: expanding the phenotype and implications for desmoplakin function in skin and heart. Br J Dermatol 162:1388-94 (2010) PMID:20302578 [DSP]
